RHEA:15513: tagatose kinase

Enzyme classification: EC 2.7.1.101, tagatose kinase
Equation: keto-D-tagatose + ATP = keto-D-tagatose 6-phosphate + ADP + H(+)
Left side:
- keto-D-tagatose: CHEBI:47693; formula C6H12O6, charge 0; SMILES O=C(CO)[C@@H](O)[C@@H](O)[C@H](O)CO
- ATP [ATP(4−)]: CHEBI:30616; formula C10H12N5O13P3, charge -4; SMILES Nc1ncnc2c1ncn2[C@@H]1O[C@H](COP(=O)([O-])OP(=O)([O-])OP(=O)([O-])[O-])[C@@H](O)[C@H]1O
Right side:
- keto-D-tagatose 6-phosphate [keto-D-tagatose 6-phosphate(2−)]: CHEBI:134283; formula C6H11O9P, charge -2; SMILES O=C(CO)[C@@H](O)[C@@H](O)[C@H](O)COP(=O)([O-])[O-]
- ADP [ADP(3−)]: CHEBI:456216; formula C10H12N5O10P2, charge -3; SMILES Nc1ncnc2c1ncn2[C@@H]1O[C@H](COP(=O)([O-])OP(=O)([O-])[O-])[C@@H](O)[C@H]1O
- H(+) [hydron]: CHEBI:15378; formula H, charge 1; SMILES [H+]
Reaction SMILES (left to right): O=C(CO)[C@@H](O)[C@@H](O)[C@H](O)CO.NC1=NC=NC2=C1N=CN2[C@@H]1O[C@H](COP(=O)([O-])OP(=O)([O-])OP(=O)([O-])[O-])[C@@H](O)[C@H]1O>>O=C(CO)[C@@H](O)[C@@H](O)[C@H](O)COP(=O)([O-])[O-].NC1=NC=NC2=C1N=CN2[C@@H]1O[C@H](COP(=O)([O-])OP(=O)([O-])[O-])[C@@H](O)[C@H]1O.[H+]
Status: approved, chemically balanced.
Gene Ontology function: GO:0050317 tagatose kinase activity
Cross-references: MetaCyc TAGATOSE-KINASE-RXN; KEGG R02927

Enzymes curated in Swiss-Prot (1 proteins, 1 organisms):
- Agrobacterium fabrum (strain C58 / ATCC 33970) (Agrobacterium tumefaciens (strain C58)): Atu3166, Tagatose kinase (A9CES5; experimental; PMID:26472925)

Literature: PMID:26472925, PMID:6269638
